Ortholog: demethylphylloquinone reductase
KEGG ortholog K17872
Symbol: NDC1, ndbB
EC: 1.6.5.12

[Reactions catalysed]
- 2-Phytyl-1,4-naphthoquinone + NADPH + H+ <=> Demethylphylloquinol + NADP+ (R11061)

[Pathways]
- Ubiquinone and other terpenoid-quinone biosynthesis (map00130)
- Metabolic pathways (map01100)
- Biosynthesis of secondary metabolites (map01110)
- Biosynthesis of cofactors (map01240)

[Modules]
- Phylloquinone biosynthesis, chorismate (+ phytyl-PP) => phylloquinol (M00932)

[Functional classification]
- Enzymes > 1. Oxidoreductases > 1.6  Acting on NADH or NADPH > 1.6.5  With a quinone or similar compound as acceptor > 1.6.5.12  demethylphylloquinone reductase

[Genes in model organisms]
- Arabidopsis thaliana (thale cress): NDC1
- Oryza sativa japonica (Japanese rice): 4340478
- Synechocystis sp. PCC 6803: ndh

[Cross-references]
- COG: COG1252

[References]
- Fatihi A et al. A Dedicated Type II NADPH Dehydrogenase Performs the Penultimate Step in the Biosynthesis of Vitamin K1 in Synechocystis and Arabidopsis. Plant Cell 27:1730-41 (2015) doi:10.1105/tpc.15.00103
